SnoN degradation signaling ( TGF-beta_super_family_signaling_pathway(canonical) )
Source: INOH, through Pathway Commons. Organism: Homo sapiens.
Genes (38): PSMA1, PSMA2, PSMA3, PSMA4, PSMA5, PSMA6, PSMA7, PSMB1, PSMB10, PSMB2, PSMB3, PSMB4, PSMB5, PSMB6, PSMB7, PSMB8, PSMB9, PSMC1, PSMC2, PSMC3, PSMC4, PSMC5, PSMD1, PSMD10, PSMD11, PSMD12, PSMD13, PSMD2, PSMD3, PSMD4, PSMD5, PSMD6, PSMD7, PSMD8, PSMD9, SKIL, SMAD2, SMURF2
Pathway Commons derived these pairs by rule from the database's reactions. Any PMIDs belong to those reactions, and may not test the pair. Where INOH names a whole class, such as kinases, every member is listed, tested or not.

Binary relations derived from the pathway's reactions:
- Each of PSMA1, PSMA2, PSMA3, PSMA4, PSMA5, PSMA6, PSMA7, PSMB1, PSMB10, PSMB2, PSMB3, PSMB4, PSMB5, PSMB6, PSMB7, PSMB8, PSMB9, PSMC1, PSMC2, PSMC3, PSMC4, PSMC5, PSMD1, PSMD10, PSMD11, PSMD12, PSMD13, PSMD2, PSMD3, PSMD4, PSMD5, PSMD6, PSMD7, PSMD8, PSMD9 changes the state of SKIL [PMID 11389444].
- SMURF2 changes the state of SKIL [PMID 11389444, 15221015].
- Found in complexes with one another: SKIL, SMAD2, SMURF2 [PMID 11389444, 11752591].